# L-Selenocysteine <=> Selenocysteine seleninic acid
KEGG reaction R04933

## Equation
L-Selenocysteine <=> Selenocysteine seleninic acid

## Compounds
* L-Selenocysteine (C05688, C3H7NO2Se)
* Selenocysteine seleninic acid (C05705, C3H7NO4Se)

## Substrate-product pairs
* L-Selenocysteine / Selenocysteine seleninic acid (RC01976)

## Comment
* oxidoreduction
* incomplete reaction
